Curated chemical-gene interactions, Comparative Toxicogenomics Database
Organism: Ovis aries

Interactions in context:
- EDN1 protein results in increased abundance of the compound (PMID 11509453)
- PD 156707 inhibits the reaction [EDN1 protein results in increased abundance of the compound] (PMID 11509453)
- the compound affects the reaction [Nitric Oxide results in decreased activity of NOS3 protein] (PMID 12489993)

Compound: Superoxides (MeSH D013481)
